Relations of Homo sapiens CAMKK2 in HumanCyc, through Pathway Commons
The pairs below are inferred automatically from reactions and complexes. Any citations are for those, not for the pair itself.

CAMKK2 catalyses a step that follows the step catalysed by OGA [PMID 11788610].